EC 3.1.4.1: phosphodiesterase I (BRENDA) (part 4 of 11)
Reaction: [nucleotide]n + H2O = [nucleotide]m + Nucleotide

Activators (+):
- PC-1 promoter activity increases with calvarial osteoblast differentiation; Mus musculus [Hatch 2009]
- etoposide and doxorubicin trigger a series of events that eventually lead to an enhanced DNA-linkage of topo I, which then is acted upon by the enzyme TDP1; Mus musculus, Rattus norvegicus, Canis lupus familiaris, Gallus gallus, Drosophila melanogaster [Comeaux 2014]
- insulin levels do not appear to regulate PC-1 levels in humans, PC-1 is overexpressed in patients with insulin resistance; Homo sapiens [Goldfine 2008]
- processing by the proteasome is required for TDP1 cleavage in vivo; Homo sapiens [Interthal 2011]
- the Topo2 inhibitors etoposide and doxorubicin, and analogues topotecan and irinotecan, trigger a series of events that eventually lead to an enhanced DNA-linkage of topo I, which then is acted upon by the enzyme TDP1, overview; Saccharomyces cerevisiae [Comeaux 2014]
- the Topo2 inhibitors etoposide, i.e. VP16, and doxorubicin, and analogues topotecan and irinotecan, trigger a series of events that eventually lead to an enhanced DNA-linkage of topo I, which then is acted upon by the enzyme TDP1, overview; Homo sapiens [Comeaux 2014]
- 3'-CMP (stimulate hydrolysis); Lactobacillus acidophilus [Sabatini 1969]
- Ca2+ (maximal effect around 2 mM); Rattus norvegicus [Asensio 2007]
- dexamethasone (PC-1, nucleotide pyrophosphatase/alkaline phosphodiesterase I); Mus musculus [Rebbe 1991]
- dexamethasone (increases alkaline phosphodiesterase I in a dose- and time-dependent manner, maximal increase after treatment with 0.001 mM dexamethasone for 5 days, stimulation by dexamethasone is suppressed by cycloheximide and RU 38486); Rattus norvegicus [Stefanovic 1995]
- dithiol-stabilizing agent (activation); Lactobacillus acidophilus [Sabatini 1969]
- dithiothreitol (tumor cell line, N-ethylmaleimide-sensitive); Mus musculus, Homo sapiens [Fukazawa 1988]
- fibroblast growth factor; Homo sapiens [Goldfine 2008]
- interleukin-1beta; Homo sapiens [Goldfine 2008]
- Mg2+ (maximal effect around 2 mM); Rattus norvegicus [Asensio 2007]
- nicotinamide (patients with neurofibromatosis, induction of alkaline phosphodiesterase I); Homo sapiens [Maruyama 1993b]
- phorbol myristate acetate; Homo sapiens [Goldfine 2008]
- protein kinase C activator; Homo sapiens [Goldfine 2008]
- tissue necrosis factor-alpha; Homo sapiens [Goldfine 2008]

Inhibitors (-):
- PC-1 promoter activity induced by osteoblast differentiation is inhibited by fibroblast growth factor 2; Mus musculus [Hatch 2009]
- PC-1, no inhibition by MgCl2 and /or CaCl2; Rattus norvegicus [Uriarte 1995]
- bicarbonate acts synergistically with inhibitor IC86340; Rattus norvegicus [Cai 2011]
- design and synthesis of highly potent and selective ectonucleotide pyrophosphatase/phosphodiesterase I inhibitors based on an adenosine 5-(alpha or gamma)-thio-(alpha,beta- or beta,gamma)-methylenetriphosphate scaffold, compound configurations analsis by NMR spectroscopy, overview. Analogue 4 is not a good inhibitor. The thiophosphate groups are designed to chelate the tentative Zn2+ ions. Docking od 1-3 into the NPP1 model suggests that activity correlates with the number of H-bonds with binding site residues, overview; Homo sapiens [Nadel 2014]
- design, synthesis, and evaluation of new indenoisoquinolines that are dual inhibitors of both tyrosyl-DNA phosphodiesterase I and topoisomerase 1, structure-activity relationships and cytotoxicity, overview. No inhibition by methyl 2-[(6-methyl-5,11-dioxo-6,11-dihydro-5H-indeno-[1,2-c]isoquinolin-3-yl)amino]-2-oxoacetate, methyl 3-[(6-methyl-5,11-dioxo-6,11-dihydro-5H-indeno-[1,2-c]isoquinolin-3-yl)amino]-3-oxopropanoate, methyl 4-[(6-methyl-5,11-dioxo-6,11-dihydro-5H-indeno-[1,2-c]isoquinolin-3-yl)amino]-4-oxobutanoate, methyl 5-[(6-methyl-5,11-dioxo-6,11-dihydro-5H-indeno-[1,2-c]isoquinolin-3-yl)amino]-5-oxopentanoate, methyl 6-[(6-methyl-5,11-dioxo-6,11-dihydro-5H-indeno-[1,2-c]isoquinolin-3-yl)amino]-6-oxohexanoate, 3-[(6-methyl-5,11-dioxo-6,11-dihydro-5H-indeno[1,2-c]-isoquinolin-3-yl)amino]-3-oxopropanoic acid, methyl 3-[(6-(3-((tert-butoxycarbonyl)amino)propyl)-5,11-dioxo-6,11-dihydro-5H-indeno[1,2-c]isoquinolin-3-yl)amino]-3-oxopropanoate, methyl 4-[(6-(3-((tert-butoxycarbonyl)amino)propyl)-5,11-dioxo-6,11-dihydro-5H-indeno[1,2-c]isoquinolin-3-yl)amino]-4-oxobutanoate, methyl 5-[(6-(3-((tert-butoxycarbonyl)amino)propyl)-5,11-dioxo-6,11-dihydro-5H-indeno[1,2-c]isoquinolin-3-yl)amino]-5-oxopentanoate, 5-[(6-(3-((tert-butoxycarbonyl)amino)propyl)-5,11-dioxo-6,11-dihydro-5H-indeno[1,2-c]isoquinolin-3-yl)amino]-5-oxopentanoic acid, 2-[(6-(3-aminopropyl)-5,11-dioxo-6,11-dihydro-5H-indeno-[1,2-c]isoquinolin-3-yl)amino]-2-oxoacetic acid, 3-[(6-(3-aminopropyl)-5,11-dioxo-6,11-dihydro-5H-indeno-[1,2-c]isoquinolin-3-yl)amino]-3-oxopropanoic acid, 4-[(6-(3-aminopropyl)-5,11-dioxo-6,11-dihydro-5H-indeno-[1,2-c]isoquinolin-3-yl)amino]-4-oxobutanoic acid, 5-[(6-(3-aminopropyl)-5,11-dioxo-6,11-dihydro-5H-indeno-[1,2-c]isoquinolin-3-yl)amino]-5-oxopentanoic acid, 6-[(6-(3-aminopropyl)-5,11-dioxo-6,11-dihydro-5H-indeno-[1,2-c]isoquinolin-3-yl)amino]-6-oxohexanoic acid, ethyl 2-[(6-Methyl-5,11-dioxo-6,11-dihydro-5H-indeno[1,2-c]isoquinolin-3-yl)amino]acetate, 2-[(6-methyl-5,11-dioxo-6,11-dihydro-5H-indeno[1,2-c]-isoquinolin-3-yl)amino]acetic acid, 2-((6-(3-((tert-butoxycarbonyl)amino)propyl)-5,11-dioxo-6,11-dihydro-5H-indeno[1,2-c]isoquinolin-3-yl)amino)acetic acid, 6-(3-bromopropyl)-5,6-dihydro-8-methoxy-3-nitro-5,11-dioxo-11H-indeno[1,2-c]isoquinoline, 6-(3-azidopropyl)-5,6-dihydro-8-methoxy-3-nitro-5,11-dioxo-11H-indeno[1,2-c]isoquinoline, 8-methoxy-6-(3-morpholinopropyl)-3-nitro-5H-indeno[1,2-c]isoquinoline-5,11(6H)-dione, N-[5,11-dioxo-6-[3-(2l5-triaz-1-en-2-yn-1-yl)propyl]-6,11-dihydro-5H-indeno[1,2-c]isoquinolin-3-yl]acetamide, N-[6-(3-hydroxypropyl)-5,11-dioxo-6,11-dihydro-5H-indeno[1,2-c]isoquinolin-3-yl]acetamide, N-[6-(3-aminopropyl)-11-hydroxy-5-oxo-6,11-dihydro-5H-indeno[1,2-c]isoquinolin-3-yl]acetamide, 6-(3-hydroxypropyl)-3-nitro-5H-indeno[1,2-c]isoquinoline-5,11(6H)-dione, 3-cyano-5,11-dihydro-6-[3-(1H-imidazolyl)propyl]-5,11-dioxo-6,11-dihydro-5H-indeno[1,2-c]isoquinoline, 3-cyano-6,11-dihydro-5,11-dioxo-6-(3-morpholinylpropyl)-5H-indeno[1,2-c]isoquinoline, and 3-cyano-5,11-dihydro-6-[3-(dimethylamino)propyl]-5,11-dioxoindeno[1,2-c]isquinoline. Molecular modeling of the enzyme based on crystal structure PDB 1RFF; Homo sapiens [Conda-Sheridan 2013]
- docking simulations suggest that enzyme inhibitors bind within the catalytic pocket to prevent docking of endogenous substrates; Homo sapiens [Comeaux 2014]
- expression of PC-1 is down-regulated during adipocyte maturation; Homo sapiens [Goldfine 2008]
- no inhibition by L-ascorbic acid; Homo sapiens [Ito 1987]
- no inhibition by adenosine, inosine, phenylalanine and caffeine; Homo sapiens [Sakura 1998]
- no inhibition by anions; Bos taurus [Kanno 1989]
- no inhibition by divalent cations, Mg2+ and Ca2+ , or p-chloromercuribenzoate; Lupinus luteus [Jakubowski 1983]
- not inhibitory to renal ecto-phosphodiesterase: 8-methoxymethyl-3-isobutyl-1-methylxanthine, erythro-9-(2-hydroxy-3-nonyl)adenine, milrinone, cGMP, 4-(3-butoxy-4-methoxybenzyl)imidazolidin-2-one, zaprinast, 5-nitro-2,N,N-trimethylbenzenesulfonamide; Rattus norvegicus [Jackson 2007]
- not inhibitory: 3-isobutyl-1methylxanthine, Ro 20-1724, 13-dipropyl-8-p-sulfophenylxanthine; Homo sapiens [Picher 2000]
- not inhibitory: levamisole, sodium azide, gadolinium chloride; Rattus norvegicus [Ruecker 2007]
- not inhibitory: ouabain, N-ethylmaleimide, levamisole, sodium azide; Rattus norvegicus [Henz 2007]
- structure-based drug design, synthesis, and biological evaluation of O-2-modified indenoisoquinolines as dual topoisomerase I-tyrosyl-DNA phosphodiesterase I inhibitors, structure-activity relationships, molecular docking studies, and molecular modeling, overview. No inhibition by 2-(allyloxy)-3-methoxy-6-(3-morpholinopropyl)-5H-[1,3]-dioxolo[4',5':5,6]indeno [1,2-c]isoquinoline-5,12(6H)-dione, 3-methoxy-2-(3-morpholinopropoxy)-6-(3-morpholinopropyl)-5H-[1,3]dioxolo[4',5':5,6]indeno[1,2-c]isoquinoline-5,12(6H)-dione, 3-methoxy-2-(3-(4-methylpiperazin-1-yl)propoxy)-6-(3-morpholinopropyl)-5H-[1,3]dioxolo[4',5':5,6]indeno[1,2-c]-isoquinoline-5,12(6H)-dione, methyl 2-((3-methoxy-6-(3-morpholinopropyl)-5,12-dioxo-6,12-dihydro-5H-[1,3]dioxolo[4',5':5,6]indeno[1,2-c]-isoquinolin-2-yl)oxy)acetate, and 2-((12-hydroxy-3-methoxy-6-(3-morpholinopropyl)-5-oxo-6,12-dihydro-5H-[1,3]dioxolo[4',5':5,6]indeno[1,2-c]-isoquinolin-2-yl)oxy)acetohydrazide. Antiproliferative potencies of selected O-2-modified indenoisoquinolines, overview; Homo sapiens [Lv 2014]
- synthesis and evaluation of dual tyrosyl-DNA phosphodiesterase I-topoisomerase I inhibitors based on the indenoisoquinoline chemotype, structure-activity relationship studies, overview; Homo sapiens [Nguyen 2012]
- synthesis of 1,2,9,11-tetrasubstituted 7H-thieno[2',3':4,5]pyrimido[6,1-b]-quinazolin-7-one and 1,3,10,12-tetrasubstituted 8H-pyrido[2',3':4,5]pyrimido[6,1-b]quinazolin-8-one inhibitors, synthesis and evaluation, overview; Rattus norvegicus [Laddha 2009]
- the enzyme is not inhibited by 5-[4-pyridyl]-1,3,4-oxadiazole-2(3H)-thione, 5-[3-benzyloxyphenyl]-1,3,4-oxadiazole-2(3H)-thione, 5-[4-benzyloxyphenyl]-3-octyl-1,3,4-oxadiazole-2(3H)-thione, 5-[4-benzyloxyphenyl]-3-benzyl-1,3,4-oxadiazole-2(3H)-thione, 5-[4-benzyloxyphenyl]-3-pentyl-1,3,4-oxadiazole-2(3H)-thione, 5-cyclohexyl-1,3,4-oxadiazole-2(3H)-thione, 5-diphenylmethyl-1,3,4-oxadiazole-2(3H)-thione, 5-[4-benzyloxyphenyl]-3-benzoyl-1,3,4-oxadiazole-2(3H)-thione, 5-[4-benzyloxyphenyl]-3-(2-hydroxyethyl)-1,3,4-oxadiazole-2(3H)-thione, 5-[1-naphthyl]-1,3,4-oxadiazole-2(3H)-thione, 5-phenyl-1,3,4-thiadiazole-2(3H)-thione, 5-[4-hydroxyphenyl]-3-benzyl-1,3,4-thiadiazole-2(3H)-thione, 5-[4-propoxyphenyl]-3-propyl-1,3,4-thiadiazole-2(3H)-thione, 5-diphenylmethyl-1,3,4-thiadiazole-2(3H)-thionr, 5-[4-hydroxyphenyl]-1,3,4-thiadiazole-2(3H)-thione, and 5-[4-benzyloxyphenyl]-3-benzyl-1,3,4-thiaadiazole-2(3H)-thione; Bothrops atrox [Khan 2009]
- the enzyme is not inhibited by bis(1,3,4-oxadiazol-2-methyl)-5-thione, 5-[4-pyridyl]-1,3,4-oxadiazole-2(3H)-thione, 5-[3-hydroxyphenyl]-1,3,4-oxadiazole-2(3H)-thione, 5-[4-benzyloxyphenyl]-3-octyl-1,3,4-oxadiazole-2(3H)-thione, and 5-[4-(t-butyldimethylsilyloxy)-phenyl]-1,3,4-thiadiazole-2 (3H)-thione; Homo sapiens [Khan 2009]
- (2R,4R,4aR,7R,8aS)-4,7-dimethyl-2-(5-aminothiophen-2-yl)octahydro-2H-chromen-4-ol; Homo sapiens [Li-Zhulanov 2018]
- (2R,4S,4aR,7R,8aS)-4,7-dimethyl-2-(5-aminothiophen-2-yl)octahydro-2H-chromen-4-ol; Homo sapiens [Li-Zhulanov 2018]
- (5Z)-5-(2,3,4-trihydroxybenzylidene)-1,3-thiazolidine-2,4-dithione; Homo sapiens [Lv 2014]
- (6-methyl-5,11-dioxo-6,11-dihydro-5H-indeno[1,2-c]-isoquinolin-3-yl)carbamic acid; Homo sapiens [Conda-Sheridan 2013]
- (RP)-adenosine 5'-(alpha-thio-beta,gamma-dichloromethylene)triphosphate; Homo sapiens [Nadel 2014]
- (RP)-adenosine 5'-(alpha-thio-beta,gamma-methylene)triphosphate; Homo sapiens [Nadel 2014]
- (S)-3-(4-hydroxy-3-methoxyphenyl)propane-1,2-diol-2-beta-D-(6'-O-galloyl) glucopyranoside; Homo sapiens [Nale 2016]
- (SP)-adenosine 5'-(alpha-thio-beta,gamma-dichloromethylene)triphosphate; Homo sapiens [Nadel 2014]
- (SP)-adenosine 5'-(alpha-thio-beta,gamma-methylene)triphosphate; Homo sapiens [Nadel 2014]
- 1,2,3,4-tetrahydro-9H-[1]benzothieno[2',3':4,5]pyrimido[6,1-b]quinazolin-9-one; Bos taurus [Laddha 2009]
- 1,2,3,4-tetrahydro-9H-[1]benzothieno[2',3':4,5]pyrimido[6,1-b]quinazolin-9-one (PDE1 inhibitor for anti-inflammatory activity assays, the compound is suspended in 0.5% aqueous carboxy methyl cellulose solution and administered orally as well as intraperitoneal to the rats); Rattus norvegicus [Laddha 2009]
- 1,2-dimethyl-7H-thieno[2',3':4,5]pyrimido[6,1-b]quinazolin-7-one; Bos taurus [Laddha 2009]
- 1,2-dimethyl-7H-thieno[2',3':4,5]pyrimido[6,1-b]quinazolin-7-one (PDE1 inhibitor for anti-inflammatory activity assays, the compound is suspended in 0.5% aqueous carboxy methyl cellulose solution and administered orally as well as intraperitoneal to the rats); Rattus norvegicus [Laddha 2009]
- 1,3-bis(4-nitrophenyl)-8H-pyrido[2',3':4,5]pyrimido[6,1-b]quinazolin-8-one; Bos taurus [Laddha 2009]
- 1,3-bis(4-nitrophenyl)-8H-pyrido[2',3':4,5]pyrimido[6,1-b]quinazolin-8-one (PDE1 inhibitor for anti-inflammatory activity assays, the compound is suspended in 0.5% aqueous carboxy methyl cellulose solution and administered orally as well as intraperitoneal to the rats); Rattus norvegicus [Laddha 2009]
- 1-(4-chlorophenyl)-3-(4-methylphenyl)-8H-pyrido[2',3':4,5]pyrimido[6,1-b]quinazolin-8-one; Bos taurus [Laddha 2009]
- 1-(4-chlorophenyl)-3-(4-methylphenyl)-8H-pyrido[2',3':4,5]pyrimido[6,1-b]quinazolin-8-one (PDE1 inhibitor for anti-inflammatory activity assays, the compound is suspended in 0.5% aqueous carboxy methyl cellulose solution and administered orally as well as intraperitoneal to the rats); Rattus norvegicus [Laddha 2009]
- 1-(4-chlorophenyl)-7H-thieno[2',3':4,5]pyrimido[6,1-b]quinazolin-7-one; Bos taurus [Laddha 2009]
- 1-(4-chlorophenyl)-7H-thieno[2',3':4,5]pyrimido[6,1-b]quinazolin-7-one (PDE1 inhibitor for anti-inflammatory activity assays, the compound is suspended in 0.5% aqueous carboxy methyl cellulose solution and administered orally as well as intraperitoneal to the rats); Rattus norvegicus [Laddha 2009]
- 1-(4-methoxyphenyl)-3-phenyl-8H-pyrido[2',3':4,5]pyrimido[6,1-b]quinazolin-8-one; Bos taurus [Laddha 2009]
- 1-(4-methoxyphenyl)-3-phenyl-8H-pyrido[2',3':4,5]pyrimido[6,1-b]quinazolin-8-one (PDE1 inhibitor for anti-inflammatory activity assays, the compound is suspended in 0.5% aqueous carboxy methyl cellulose solution and administered orally as well as intraperitoneal to the rats); Rattus norvegicus [Laddha 2009]
- 1-(4-methoxyphenyl)-7H-thieno[2',3':4,5]pyrimido[6,1-b]quinazolin-7-one; Bos taurus [Laddha 2009]
- 1-(4-methoxyphenyl)-7H-thieno[2',3':4,5]pyrimido[6,1-b]quinazolin-7-one (PDE1 inhibitor for anti-inflammatory activity assays, the compound is suspended in 0.5% aqueous carboxy methyl cellulose solution and administered orally as well as intraperitoneal to the rats); Rattus norvegicus [Laddha 2009]
- 1-(4-methylphenyl)-3-phenyl-8H-pyrido[2',3':4,5]pyrimido[6,1-b]quinazolin-8-one; Bos taurus [Laddha 2009]
- 1-(4-methylphenyl)-3-phenyl-8H-pyrido[2',3':4,5]pyrimido[6,1-b]quinazolin-8-one (PDE1 inhibitor for anti-inflammatory activity assays, the compound is suspended in 0.5% aqueous carboxy methyl cellulose solution and administered orally as well as intraperitoneal to the rats); Rattus norvegicus [Laddha 2009]
- 1-(4-methylphenyl)-7H-thieno[2',3':4,5]pyrimido[6,1-b]quinazolin-7-one; Bos taurus [Laddha 2009]
- 1-(4-methylphenyl)-7H-thieno[2',3':4,5]pyrimido[6,1-b]quinazolin-7-one (PDE1 inhibitor for anti-inflammatory activity assays, the compound is suspended in 0.5% aqueous carboxy methyl cellulose solution and administered orally as well as intraperitoneal to the rats); Rattus norvegicus [Laddha 2009]
- 1-(furan-2-ylmethyl)-3-(4-methylphenyl)-8H-pyrido[2',3':4,5]pyrimido[6,1-b]quinazolin-8-one; Bos taurus [Laddha 2009]
- 1-(furan-2-ylmethyl)-3-(4-methylphenyl)-8H-pyrido[2',3':4,5]pyrimido[6,1-b]quinazolin-8-one (PDE1 inhibitor for anti-inflammatory activity assays, the compound is suspended in 0.5% aqueous carboxy methyl cellulose solution and administered orally as well as intraperitoneal to the rats); Rattus norvegicus [Laddha 2009]
- 10,12-dibromo-1,3-bis(4-nitrophenyl)-8H-pyrido[2',3':4,5]pyrimido[6,1-b]quinazolin-8-one; Bos taurus [Laddha 2009]
- 10,12-dibromo-1,3-bis(4-nitrophenyl)-8H-pyrido[2',3':4,5]pyrimido[6,1-b]quinazolin-8-one (PDE1 inhibitor for anti-inflammatory activity assays, the compound is suspended in 0.5% aqueous carboxy methyl cellulose solution and administered orally as well as intraperitoneal to the rats); Rattus norvegicus [Laddha 2009]
- 10,12-dibromo-1-(4-chlorophenyl)-3-(4-methylphenyl)-8H-pyrido[2',3':4,5]pyrimido[6,1-b]quinazolin-8-one; Bos taurus [Laddha 2009]
- 10,12-dibromo-1-(4-chlorophenyl)-3-(4-methylphenyl)-8H-pyrido[2',3':4,5]pyrimido[6,1-b]quinazolin-8-one (PDE1 inhibitor for anti-inflammatory activity assays, the compound is suspended in 0.5% aqueous carboxy methyl cellulose solution and administered orally as well as intraperitoneal to the rats); Rattus norvegicus [Laddha 2009]
- 10,12-dibromo-1-(4-methoxyphenyl)-3-phenyl-8H-pyrido[2',3':4,5]pyrimido[6,1-b]quinazolin-8-one; Bos taurus [Laddha 2009]
- 10,12-dibromo-1-(4-methoxyphenyl)-3-phenyl-8H-pyrido[2',3':4,5]pyrimido[6,1-b]quinazolin-8-one (PDE1 inhibitor for anti-inflammatory activity assays, the compound is suspended in 0.5% aqueous carboxy methyl cellulose solution and administered orally as well as intraperitoneal to the rats); Rattus norvegicus [Laddha 2009]
- 10,12-dibromo-1-(4-methylphenyl)-3-phenyl-8H-pyrido[2',3':4,5]pyrimido[6,1-b]quinazolin-8-one; Bos taurus [Laddha 2009]
- 10,12-dibromo-1-(4-methylphenyl)-3-phenyl-8H-pyrido[2',3':4,5]pyrimido[6,1-b]quinazolin-8-one (PDE1 inhibitor for anti-inflammatory activity assays, the compound is suspended in 0.5% aqueous carboxy methyl cellulose solution and administered orally as well as intraperitoneal to the rats); Rattus norvegicus [Laddha 2009]
- 10,12-dibromo-1-(furan-2-ylmethyl)-3-(4-methylphenyl)-8H-pyrido[2',3':4,5]pyrimido[6,1-b]quinazolin-8-one; Bos taurus [Laddha 2009]
- 10,12-dibromo-1-(furan-2-ylmethyl)-3-(4-methylphenyl)-8H-pyrido[2',3':4,5]pyrimido[6,1-b]quinazolin-8-one (PDE1 inhibitor for anti-inflammatory activity assays, the compound is suspended in 0.5% aqueous carboxy methyl cellulose solution and administered orally as well as intraperitoneal to the rats); Rattus norvegicus [Laddha 2009]
- 10,12-dibromo-3-(4-chlorophenyl)-1-phenyl-8H-pyrido[2',3':4,5]pyrimido[6,1-b]quinazolin-8-one; Bos taurus [Laddha 2009]
- 10,12-dibromo-3-(4-chlorophenyl)-1-phenyl-8H-pyrido[2',3':4,5]pyrimido[6,1-b]quinazolin-8-one (PDE1 inhibitor for anti-inflammatory activity assays, the compound is suspended in 0.5% aqueous carboxy methyl cellulose solution and administered orally as well as intraperitoneal to the rats); Rattus norvegicus [Laddha 2009]
- 10,12-dibromo-3-(4-methoxyphenyl)-1-(3-nitrophenyl)-8H-pyrido[2',3':4,5]pyrimido[6,1-b]quinazolin-8-one; Bos taurus [Laddha 2009]
- 10,12-dibromo-3-(4-methoxyphenyl)-1-(3-nitrophenyl)-8H-pyrido[2',3':4,5]pyrimido[6,1-b]quinazolin-8-one (PDE1 inhibitor for anti-inflammatory activity assays, the compound is suspended in 0.5% aqueous carboxy methyl cellulose solution and administered orally as well as intraperitoneal to the rats); Rattus norvegicus [Laddha 2009]
- 10-bromo-1,3-bis(4-nitrophenyl)-8H-pyrido[2',3':4,5]pyrimido[6,1-b]quinazolin-8-one; Bos taurus [Laddha 2009]
- 10-bromo-1,3-bis(4-nitrophenyl)-8H-pyrido[2',3':4,5]pyrimido[6,1-b]quinazolin-8-one (PDE1 inhibitor for anti-inflammatory activity assays, the compound is suspended in 0.5% aqueous carboxy methyl cellulose solution and administered orally as well as intraperitoneal to the rats); Rattus norvegicus [Laddha 2009]
- 10-bromo-1-(4-chlorophenyl)-3-(4-methylphenyl)-8H-pyrido[2',3':4,5]pyrimido[6,1-b]quinazolin-8-one; Bos taurus [Laddha 2009]
- 10-bromo-1-(4-chlorophenyl)-3-(4-methylphenyl)-8H-pyrido[2',3':4,5]pyrimido[6,1-b]quinazolin-8-one (PDE1 inhibitor for anti-inflammatory activity assays, the compound is suspended in 0.5% aqueous carboxy methyl cellulose solution and administered orally as well as intraperitoneal to the rats); Rattus norvegicus [Laddha 2009]
- 10-bromo-1-(4-methoxyphenyl)-3-phenyl-8H-pyrido[2',3':4,5]pyrimido[6,1-b]quinazolin-8-one; Bos taurus [Laddha 2009]
- 10-bromo-1-(4-methoxyphenyl)-3-phenyl-8H-pyrido[2',3':4,5]pyrimido[6,1-b]quinazolin-8-one (PDE1 inhibitor for anti-inflammatory activity assays, the compound is suspended in 0.5% aqueous carboxy methyl cellulose solution and administered orally as well as intraperitoneal to the rats); Rattus norvegicus [Laddha 2009]
- 10-bromo-1-(4-methylphenyl)-3-phenyl-8H-pyrido[2',3':4,5]pyrimido[6,1-b]quinazolin-8-one; Bos taurus [Laddha 2009]
- 10-bromo-1-(4-methylphenyl)-3-phenyl-8H-pyrido[2',3':4,5]pyrimido[6,1-b]quinazolin-8-one (PDE1 inhibitor for anti-inflammatory activity assays, the compound is suspended in 0.5% aqueous carboxy methyl cellulose solution and administered orally as well as intraperitoneal to the rats); Rattus norvegicus [Laddha 2009]
- 10-bromo-1-(furan-2-ylmethyl)-3-(4-methylphenyl)-8H-pyrido[2',3':4,5]pyrimido[6,1-b]quinazolin-8-one; Bos taurus [Laddha 2009]
- 10-bromo-1-(furan-2-ylmethyl)-3-(4-methylphenyl)-8H-pyrido[2',3':4,5]pyrimido[6,1-b]quinazolin-8-one (PDE1 inhibitor for anti-inflammatory activity assays, the compound is suspended in 0.5% aqueous carboxy methyl cellulose solution and administered orally as well as intraperitoneal to the rats); Rattus norvegicus [Laddha 2009]
- 10-bromo-3-(4-chlorophenyl)-1-phenyl-8H-pyrido[2',3':4,5]pyrimido[6,1-b]quinazolin-8-one; Bos taurus [Laddha 2009]
- 10-bromo-3-(4-chlorophenyl)-1-phenyl-8H-pyrido[2',3':4,5]pyrimido[6,1-b]quinazolin-8-one (PDE1 inhibitor for anti-inflammatory activity assays, the compound is suspended in 0.5% aqueous carboxy methyl cellulose solution and administered orally as well as intraperitoneal to the rats); Rattus norvegicus [Laddha 2009]
- 10-bromo-3-(4-methoxyphenyl)-1-(3-nitrophenyl)-8H-pyrido[2',3':4,5]pyrimido[6,1-b]quinazolin-8-one; Bos taurus [Laddha 2009]
- 10-bromo-3-(4-methoxyphenyl)-1-(3-nitrophenyl)-8H-pyrido[2',3':4,5]pyrimido[6,1-b]quinazolin-8-one (PDE1 inhibitor for anti-inflammatory activity assays, the compound is suspended in 0.5% aqueous carboxy methyl cellulose solution and administered orally as well as intraperitoneal to the rats); Rattus norvegicus [Laddha 2009]
- 11,13-dibromo-1,2,3,4-tetrahydro-9H-[1]benzothieno[2',3':4,5]pyrimido[6,1-b]quinazolin-9-one; Bos taurus [Laddha 2009]
- 11,13-dibromo-1,2,3,4-tetrahydro-9H-[1]benzothieno[2',3':4,5]pyrimido[6,1-b]quinazolin-9-one (PDE1 inhibitor for anti-inflammatory activity assays, the compound is suspended in 0.5% aqueous carboxy methyl cellulose solution and administered orally as well as intraperitoneal to the rats); Rattus norvegicus [Laddha 2009]
- 11-bromo-1,2,3,4-tetrahydro-9H-[1]benzothieno[2',3':4,5]pyrimido[6,1-b]quinazolin-9-one; Bos taurus [Laddha 2009]
- 11-bromo-1,2,3,4-tetrahydro-9H-[1]benzothieno[2',3':4,5]pyrimido[6,1-b]quinazolin-9-one (PDE1 inhibitor for anti-inflammatory activity assays, the compound is suspended in 0.5% aqueous carboxy methyl cellulose solution and administered orally as well as intraperitoneal to the rats); Rattus norvegicus [Laddha 2009]
- 2,2,2-trifluoro-N-(5-((2R,4R,4aR,7R,8aR)-4-hydroxy-4,7-dimethyloctahydro-2H-chromen-2-yl)thiophen-2-yl)acetamide; Homo sapiens [Li-Zhulanov 2018]
- 2,2,2-trifluoro-N-(5-((2R,4S,4aR,7R,8aR)-4-hydroxy-4,7-dimethyloctahydro-2H-chromen-2-yl)thiophen-2-yl)acetamide; Homo sapiens [Li-Zhulanov 2018]
- 2,2,2-trifluoro-N-(8-(trifluoromethyl)benzo[f][1,2,3,4,5]pentathiepin-6-yl)acetamide; Homo sapiens [Zakharenko 2015]
- 2-((6-(3-aminopropyl)-5,11-dioxo-6,11-dihydro-5H-indeno-[1,2-c]isoquinolin-3-yl)amino)acetic acid; Homo sapiens [Conda-Sheridan 2013]
- 2-(2,6-dimethylhept-5-en-1-yl)-5,7-dimethyl-1,3-diazatricyclo[3.3.1.1(3,7)]decan-6-one; Homo sapiens [Khomenko 2016]
- 2-(3-(dimethylamino)propoxy)-3-methoxy-6-(3-morpholinopropyl)-5H-[1,3]dioxolo[4',5':5,6]indeno[1,2-c]isoquinoline-5,12(6H)-dione; Homo sapiens [Lv 2014]
- 2-(3-(ethylamino)propoxy)-3-methoxy-6-(3-morpholinopropyl)-5H-[1,3]dioxolo[4',5':5,6]indeno[1,2-c]isoquinoline-5,12(6H)-dione; Homo sapiens [Lv 2014]
- 2-(3-aminopropoxy)-3-methoxy-6-(3-morpholinopropyl)-5H-[1,3]dioxolo[4',5':5,6]indeno[1,2-c]isoquinoline-5,12(6H)-dione; Homo sapiens [Lv 2014]
- 2-(dibutylamino)-N-(8-(trifluoromethyl)benzo[f]-[1,2,3,4,5]pentathiepin-6-yl)acetamide; Homo sapiens [Zakharenko 2015]
- 2-(piperidin-1-yl)-N-(8-(trifluoromethyl)benzo[f]-[1,2,3,4,5]pentathiepin-6-yl)acetamide; Homo sapiens [Zakharenko 2015]
- 2-(pyrrolidin-1-yl)-N-(8-(trifluoromethyl)benzo[f]-[1,2,3,4,5]pentathiepin-6-yl)acetamide; Homo sapiens [Zakharenko 2015]
- 2-crotonyloxymethyl-(4R,5R,6R)-trihydroxy-cyclohex-2-enone (tumor cell line); Mus musculus [Fukazawa 1985]
- 2-mercaptoethanol; Rattus norvegicus, Beta vulgaris, Daucus carota, Hordeum vulgare [Futai 1967, Lerch 1972, Harvey 1970, Wang 1993, Cameselle 1984]
- 2-mercaptoethanol (inactivation reversed by Zn2+); Homo sapiens [Ito 1987]
- 2-morpholino-N-(8-(trifluoromethyl)benzo[f]-[1,2,3,4,5]pentathiepin-6-yl)acetamide; Homo sapiens [Zakharenko 2015]
- 3,20-dioxopregn-4-en-21-yl 4-bromobenzene-1-sulfonate; Homo sapiens [Khomenko 2016]
- 3,20-dioxopregn-4-en-21-yl 4-bromobenzenesulfonate; Homo sapiens [Conda-Sheridan 2013]
- 3,4-dimethoxyphenol-1-beta-D-(6'-O-galloyl)glucopyranoside; Homo sapiens [Nale 2016]
- 3-(((1R,5S)-6,6-dimethylbicyclo[3.1.1]hept-2-en-2-yl)methoxy)-7,8,9,10-tetrahydro-6H-benzo[c]chromen-6-one; Homo sapiens [Khomenko 2016]
- 3-(((1S,5R)-6,6-dimethylbicyclo[3.1.1]hept-2-en-2-yl)methoxy)-7,8,9,10-tetrahydro-6H-benzo[c]chromen-6-one; Homo sapiens [Khomenko 2016]
- 3-((3,4,5-trimethoxybenzyl)oxy)-7,8,9,10-tetrahydro-6H-benzo[c]chromen-6-one; Homo sapiens [Khomenko 2016]
- 3-((3-methoxybenzyl)oxy)-7,8,9,10-tetrahydro-6Hbenzo[c]chromen-6-one; Homo sapiens [Khomenko 2016]
- 3-(2-((1R,5S)-6,6-dimethylbicyclo[3.1.1]hept-2-en-2-yl)ethoxy)-7,8,9,10-tetrahydro-6H-benzo[c]chromen-6-one; Homo sapiens [Khomenko 2016]
- 3-(4-chlorophenyl)-1-phenyl-8H-pyrido[2',3':4,5]pyrimido[6,1-b]quinazolin-8-one; Bos taurus [Laddha 2009]
- 3-(4-chlorophenyl)-1-phenyl-8H-pyrido[2',3':4,5]pyrimido[6,1-b]quinazolin-8-one (PDE1 inhibitor for anti-inflammatory activity assays, the compound is suspended in 0.5% aqueous carboxy methyl cellulose solution and administered orally as well as intraperitoneal to the rats); Rattus norvegicus [Laddha 2009]
- 3-(4-hydroxy-3-methoxyphenyl)propane-1,2-diol 2-beta-D-(6'-O-galloyl)glucopyranoside; Homo sapiens [Nale 2016]
- 3-(4-methoxy-phenyl)-1-(3-nitro-phenyl)-8Hpyrido[2',3':4,5]pyrimido[6,1-b]quinazolin-8-one; Rattus norvegicus [Laddha 2009]
- 3-(4-methoxyphenyl)-1-(3-nitrophenyl)-8H-pyrido[2',3':4,5]pyrimido[6,1-b]quinazolin-8-one; Bos taurus [Laddha 2009]
- 3-(4-methoxyphenyl)-1-(3-nitrophenyl)-8H-pyrido[2',3':4,5]pyrimido[6,1-b]quinazolin-8-one (PDE1 inhibitor for anti-inflammatory activity assays, the compound is suspended in 0.5% aqueous carboxy methyl cellulose solution and administered orally as well as intraperitoneal to the rats); Rattus norvegicus [Laddha 2009]
- 3-(benzyloxy)-7,8,9,10-tetrahydro-6H-benzo[c]chromen-6-one; Homo sapiens [Khomenko 2016]
- 3-(piperidin-1-yl)-N-(8-(trifluoromethyl)benzo[f]-[1,2,3,4,5]pentathiepin-6-yl)propanamide; Homo sapiens [Zakharenko 2015]
- 3-(pyrrolidin-1-yl)-N-(8-(trifluoromethyl)benzo[f]-[1,2,3,4,5]pentathiepin-6-yl)propanamide; Homo sapiens [Zakharenko 2015]
- 3-amino-6-(3-aminopropyl)-5,6-dihydro-9-methoxy-5,11-dioxo-11H-indeno[1,2-c]isoquinoline dihydrochloride; Homo sapiens [Conda-Sheridan 2013]
- 3-amino-6-(3-aminopropyl)-5H-indeno[1,2-c]isoquinoline-5,11(6H)-dione; Homo sapiens [Conda-Sheridan 2013]
- 3-cyano-6,11-dihydro-5,11-dioxo-6-[3-(dimethylaminopropyl)-5H-indeno[1,2-c]isoquinoline]; Homo sapiens [Conda-Sheridan 2013]
- 3-iodo-9-methoxy-6-(3-(dimethylamino)propyl)-5H-indeno-[1,2-c]isoquinoline-5,11(6H)-dione; Homo sapiens [Conda-Sheridan 2013]
- 3-isobutyl-1-methyl xanthine; Homo sapiens [Bautista Nino 2015]
- 3-isobutyl-1-methylxanthine (i.e. IBMX); Rattus norvegicus [Laddha 2009]
- 3-methoxy-6-(3-morpholinopropyl)-2-(3-(piperidin-1-yl)-propoxy)-5H-[1,3]dioxolo[4',5':5,6]indeno[1,2-c]isoquinoline-5,12(6H)-dione; Homo sapiens [Lv 2014]
- 3-methoxy-6-(3-morpholinopropyl)-2-(3-(pyrrolidin-1-yl)-propoxy)-5H-[1,3]dioxolo[4',5':5,6]indeno[1,2-c]isoquinoline-5,12(6H)-dione; Homo sapiens [Lv 2014]
- 3-morpholino-N-(8-(trifluoromethyl)benzo[f]-[1,2,3,4,5]pentathiepin-6-yl)propanamide; Homo sapiens [Zakharenko 2015]
- 4,4'-(furan-2,5-diyl)di(benzene-1-carboximidamide); Homo sapiens [Khomenko 2016]
- 4-[(6-(3-((tert-butoxycarbonyl)amino)propyl)-5,11-dioxo-6,11-dihydro-5H-indeno[1,2-c]isoquinolin-3-yl)amino]-4-oxobutanoic acid; Homo sapiens [Conda-Sheridan 2013]
- 4-methyl-7-((3,4,5-trimethoxybenzyl)oxy)-2H-chromen-2-one; Homo sapiens [Khomenko 2016]

References:
[Futai 1967] Futai, M.; Mizuno, D. A new phosphodiesterase forming nucleoside 5'-monophosphate from rat liver. Its partial purification and substrate specificity for nicotinamide adenine dinucleotide and oligonucleotides (1967), J. Biol. Chem., 242, 5301-5307.
[Sakura 1998] Sakura, H.; Nagashima, S.; Nakashima, A.; Maeda, M. Characterization of fetal serum 5'-nucleotide phosphodiesterase: A novel function as a platelet aggregation inhibitor in fetal circulation (1998), Thromb. Res., 91, 83-89.
[Kanno 1989] Kanno, C.; Ohmura, Y.; Yanagisawa, H. Comparative study of the enzymatic properties of phosphodiesterases I from the plasma membrane of lactating bovine mammary gland and bovine milk fat globule membrane (1989), Agric. Biol. Chem., 53, 607-613.
[Fukazawa 1988] Fukazawa, H.; Nishimura, T.; Tanaka, N.; Suzuki, H. 5'-Nucleotide phosphodiesterase and alkaline phosphatase in tumor cells: evidence for existence of novel species in the cytosol (1988), Biochim. Biophys. Acta, 966, 99-106.
[Fukazawa 1985] Fukazawa, H.; Suzuki, H.; Tanaka, N. A novel tumor-associated molecular species of 5'-nucleotide phosphodiesterase (1985), Biochem. Biophys. Res. Commun., 130, 1072-1077.
[Ito 1987] Ito, K.; Yamamoto, T.; Minamiura, N. Phosphodiesterase I in human urine: purification and characterization of the enzyme (1987), J. Biochem., 102, 359-367.
[Jakubowski 1983] Jakubowski, H.; Guranowski, A. Enzymes hydrolyzing ApppA and/or AppppA in higher plants. Purification and some properties of diadenosine triphosphatase, diadenosine tetraphosphatase, and phosphodiesterase from yellow lupin (Lupinus luteus) seeds (1983), J. Biol. Chem., 258, 9982-9989.
[Lerch 1972] Lerch, B.; Wolf, G. Isolation of phosphodiesterase from sugar beet leaves (1972), Biochim. Biophys. Acta, 258, 206-218.
[Harvey 1970] Harvey, C.L.; Olson, K.C.; Wright, R. Further purification and properties of phosphodiesterase from the carrot (1970), Biochemistry, 9, 921-925.
[Wang 1993] Wang, A.Y.; Juang, R.H.; Chang, C.T.; Sung, H.Y. Purification and characterization of 5'-phosphodiesterase from barley rootlets (1993), Biochem. Mol. Biol. Int., 29, 1095-1102.
[Maruyama 1993b] Maruyama, E.; Takashima, S. Characterization of over-expressed alkaline phosphodiesterase I in tumor-derived fibroblasts from patients with neurofibromatosis (1993), Cell Biochem. Funct., 11, 271-277.
[Uriarte 1995] Uriarte, M.; Stalmans, W.; Hickman, S.; Bollen, M. Regulation of purified hepatic PC-1 (phosphodiesterase-I/nucleotide pyrophosphatase) by threonine auto(de)phosphorylation and by binding of acidic fibroblast growth factor (1995), Biochem. J., 306, 271-277.
[Stefanovic 1995] Stefanovic, V.; Vlahovic, P.; Ardaillou, R. Characterization and control of expression of cell surface alkaline phosphodiesterase I activity in rat mesangial glomerular cells (1995), Renal Physiol. Biochem., 18, 12-20.
[Rebbe 1991] Rebbe, N.F.; Tong, B.D.; Finley, E.M.; Hickman, S. Identification of nucleotide pyrophosphatase/alkaline phosphodiesterase I activity associated with the mouse plasma cell differentiation antigen PC-1 (1991), Proc. Natl. Acad. Sci. USA, 88, 5192-5196.
[Sabatini 1969] Sabatini, Z.J.; Hotchkiss, R.D. Preparation of an exonuclease from Lactobacillus which releases 5'-mononucleotides from polynucleotides (1969), Biochemistry, 8, 4831-4837.
[Cameselle 1984] Cameselle, J.C.; Costas, M.J.; Sillero, M.A.G.; Sillero, A. Two low Km hydrolytic activities on dinucleoside 5',5'''-P1,P4-tetraphosphates in rat liver. Characterization as the specific dinucleoside tetraphosphatase and a phosphodiesterase-I-like enzyme (1984), J. Biol. Chem., 259, 2879-2885.
[Picher 2000] Picher, M.; Boucher, R.C. Biochemical evidence for an ecto alkaline phosphodiesterase I in human airways (2000), Am. J. Respir. Cell Mol. Biol., 23, 255-261.
[Henz 2007] Henz, S.L.; Fuerstenau, C.R.; Chiarelli, R.A.; Sarkis, J.J. Kinetic and biochemical characterization of an ecto-nucleotide pyrophosphatase/phosphodiesterase (EC 3.1.4.1) in cells cultured from submandibular salivary glands of rats (2007), Arch. Oral Biol., 52, 916-923.
[Jackson 2007] Jackson, E.K.; Ren, J.; Zacharia, L.C.; Mi, Z. Characterization of renal ecto-phosphodiesterase (2007), J. Pharmacol. Exp. Ther., 321, 810-815.
[Ruecker 2007] Ruecker, B.; Almeida, M.E.; Libermann, T.A.; Zerbini, L.F.; Wink, M.R.; Sarkis, J.J. Biochemical characterization of ecto-nucleotide pyrophosphatase/phosphodiesterase (E-NPP, E.C. 3.1.4.1) from rat heart left ventricle (2007), Mol. Cell. Biochem., 306, 247-254.
[Asensio 2007] Asensio, A.C.; Rodriguez-Ferrer, C.R.; Castaneyra-Perdomo, A.; Oaknin, S.; Rotllan, P. Biochemical analysis of ecto-nucleotide pyrophosphatase phosphodiesterase activity in brain membranes indicates involvement of NPP1 isoenzyme in extracellular hydrolysis of diadenosine polyphosphates in central nervous system (2007), Neurochem. Int., 50, 581-590.
[Hatch 2009] Hatch, N.E.; Franceschi, R.T. Osteoblast differentiation stage-specific expression of the pyrophosphate-generating enzyme PC-1 (2009), Cells Tissues Organs, 189, 65-69.
[Goldfine 2008] Goldfine, I.D.; Maddux, B.A.; Youngren, J.F.; Reaven, G.; Accili, D.; Trischitta, V.; Vigneri, R.; Frittitta, L. The role of membrane glycoprotein plasma cell antigen 1/ectonucleotide pyrophosphatase phosphodiesterase 1 in the pathogenesis of insulin resistance and related abnormalities (2008), Endocr. Rev., 29, 62-75.
[Laddha 2009] Laddha, S.S.; Bhatnagar, S.P. A new therapeutic approach in Parkinsons disease: some novel quinazoline derivatives as dual selective phosphodiesterase 1 inhibitors and anti-inflammatory agents (2009), Bioorg. Med. Chem., 17, 6796-6802.
[Khan 2009] Khan, K.M.; Fatima, N.; Rasheed, M.; Jalil, S.; Ambreen, N.; Perveen, S.; Choudhary, M.I. 1,3,4-Oxadiazole-2(3H)-thione and its analogues: a new class of non-competitive nucleotide pyrophosphatases/phosphodiesterases 1 inhibitors (2009), Bioorg. Med. Chem., 17, 7816-7822.
[Cai 2011] Cai, Y.; Miller, C.L.; Nagel, D.J.; Jeon, K.I.; Lim, S.; Gao, P.; Knight, P.A.; Yan, C. Cyclic nucleotide phosphodiesterase 1 regulates lysosome-dependent type I collagen protein degradation in vascular smooth muscle cells (2011), Arterioscler. Thromb. Vasc. Biol., 31, 616-623.
[Interthal 2011] Interthal, H.; Champoux, J.J. Effects of DNA and protein size on substrate cleavage by human tyrosyl-DNA phosphodiesterase 1 (2011), Biochem. J., 436, 559-566.
[Conda-Sheridan 2013] Conda-Sheridan, M.; Reddy, P.V.; Morrell, A.; Cobb, B.T.; Marchand, C.; Agama, K.; Chergui, A.; Renaud, A.; Stephen, A.G.; Bindu, L.K.; Pommier, Y.; Cushman, M. Synthesis and biological evaluation of indenoisoquinolines that inhibit both tyrosyl-DNA phosphodiesterase I (Tdp1) and topoisomerase I (Top1) (2013), J. Med. Chem., 56, 182-200.
[Comeaux 2014] Comeaux, E.Q.; van Waardenburg, R.C. Tyrosyl-DNA phosphodiesterase I resolves both naturally and chemically induced DNA adducts and its potential as a therapeutic target (2014), Drug Metab. Rev., 46, 494-507.
[Nguyen 2012] Nguyen, T.X.; Morrell, A.; Conda-Sheridan, M.; Marchand, C.; Agama, K.; Bermingham, A.; Bermingam, A.; Stephen, A.G.; Chergui, A.; Naumova, A.; Fisher, R.; OKeefe, B.R.; Pommier, Y.; Cushman, M. Synthesis and biological evaluation of the first dual tyrosyl-DNA phosphodiesterase I (Tdp1)-topoisomerase I (Top1) inhibitors (2012), J. Med. Chem., 55, 4457-4478.
[Lv 2014] Lv, P.C.; Agama, K.; Marchand, C.; Pommier, Y.; Cushman, M. Design, synthesis, and biological evaluation of O-2-modified indenoisoquinolines as dual topoisomerase I-tyrosyl-DNA phosphodiesterase I inhibitors (2014), J. Med. Chem., 57, 4324-4336.
[Nadel 2014] Nadel, Y.; Lecka, J.; Gilad, Y.; Ben-David, G.; Foerster, D.; Reiser, G.; Kenigsberg, S.; Camden, J.; Weisman, G.A.; Senderowitz, H.; Sevigny, J.; Fischer, B. Highly potent and selective ectonucleotide pyrophosphatase/phosphodiesterase I inhibitors based on an adenosine 5-(alpha or gamma)-thio-(alpha,beta- or beta,gamma)-methylenetriphosphate scaffold (2014), J. Med. Chem., 57, 4677-4691.
[Zakharenko 2015] Zakharenko, A.; Khomenko, T.; Zhukova, S.; Koval, O.; Zakharova, O.; Anarbaev, R.; Lebedeva, N.; Korchagina, D.; Komarova, N.; Vasiliev, V.; Reynisson, J.; Volcho, K.; Salakhutdinov, N.; Lavrik, O. Synthesis and biological evaluation of novel tyrosyl-DNA phosphodiesterase 1 inhibitors with a benzopentathiepine moiety (2015), Bioorg. Med. Chem., 23, 2044-2052 .
[Khomenko 2016] Khomenko, T.; Zakharenko, A.; Odarchenko, T.; Arabshahi, H.J.; Sannikova, V.; Zakharova, O.; Korchagina, D.; Reynisson, J.; Volcho, K.; Salakhutdinov, N.; Lavrik, O. New inhibitors of tyrosyl-DNA phosphodiesterase I (Tdp 1) combining 7-hydroxycoumarin and monoterpenoid moieties (2016), Bioorg. Med. Chem., 24, 5573-5581 .
[Bautista Nino 2015] Bautista Nino, P.K.; Durik, M.; Danser, A.H.; de Vries, R.; Musterd-Bhaggoe, U.M.; Meima, M.E.; Kavousi, M.; Ghanbari, M.; Hoeijmakers, J.H.; O'Donnell, C.J.; Franceschini, N.; Janssen, G.M.; De Mey, J.G.; Liu, Y.; Shanahan, C.M.; Franco, O.H.; Dehghan, A.; Roks, A.J. Phosphodiesterase 1 regulation is a key mechanism in vascular aging (2015), Clin. Sci., 129, 1061-1075 .
[Li-Zhulanov 2018] Li-Zhulanov, N.S.; Zakharenko, A.L.; Chepanova, A.A.; Patel, J.; Zafar, A.; Volcho, K.P.; Salakhutdinov, N.F.; Reynisson, J.; Leung, I.K.H.; Lavrik, O.I. A novel class of tyrosyl-DNA phosphodiesterase 1 inhibitors that contains the octahydro-2H-chromen-4-ol scaffold (2018), Molecules, 23, E2468 .
[Nale 2016] Nale, S.; Jadhav, V. Synthesis of tyrosyl-DNA phosphodiesterase I inhibitors (2016), Tetrahedron Lett., 57, 2652-2654 .